MNXR147858: alditol:NADP+ 1-oxidoreductase

Reaction: NADP(+) + Alditol = Aldose + NADPH
Not balanced or not checked.
Compounds:
- NADP(+) (MNXM5; chebi:58349), C21H25N7O17P3, charge -3, SMILES NC(=O)C1=CC=C[N+]([C@@H]2O[C@H](COP(=O)([O-])OP(=O)([O-])OC[C@H]3O[C@@H](N4C=NC5=C4N=CN=C5N)[C@H](OP(=O)([O-])[O-])[C@@H]3O)[C@@H](O)[C@H]2O)=C1
- Alditol (MNXM740826; keggC:C00717), C2H5O2*, charge 0, SMILES [*]C(O)CO
- Aldose (MNXM733552; keggC:C01370), C2H3O2*, charge 0, SMILES [*]C(O)C=O
- NADPH (MNXM738702; chebi:57783), C21H26N7O17P3, charge -4, SMILES NC(=O)C1=CN([C@@H]2O[C@H](COP(=O)([O-])OP(=O)([O-])OC[C@H]3O[C@@H](N4C=NC5=C4N=CN=C5N)[C@H](OP(=O)([O-])[O-])[C@@H]3O)[C@@H](O)[C@H]2O)C=CC1
EC numbers: 1.1.1.21 (aldose reductase)

The same reaction in each source database:
- KEGG R02820 (alditol:NADP+ 1-oxidoreductase): Alditol + NADP+ <=> Aldose + NADPH + H+
